papla-GEM: Pyrimidine metabolism
Organism: Papiliotrema laurentii
69 reactions and 26 genes.

1. ATPase, cytosolic, EC 3.6.1.5, 3.6.3.6
   ATP [cytoplasm] + H2O [cytoplasm] -> ADP [cytoplasm] + H+ [extracellular] + phosphate [cytoplasm]
   Genes: PAPLA_05894

2. carbamoyl-phosphate synthase (glutamine-hydrolysing), EC 2.1.3.2, 6.3.5.5
   2 ATP + bicarbonate + H2O + L-glutamine -> 2 ADP + carbamoyl phosphate + 2 H+ + L-glutamate + phosphate  (cytoplasm)
   Genes: PAPLA_00102 or PAPLA_02561 or PAPLA_03057

3. aspartate carbamoyltransferase, EC 2.1.3.2, 6.3.5.5
   carbamoyl phosphate + L-aspartate -> H+ + N-carbamoyl-L-aspartate + phosphate  (cytoplasm)
   Genes: PAPLA_00102 or PAPLA_02561 or PAPLA_03057

4. dihydroorotase, EC 3.5.2.3
   (S)-dihydroorotate + H2O <-> H+ + N-carbamoyl-L-aspartate  (cytoplasm)
   Genes: PAPLA_05296

5. cytidine kinase (GTP), EC 2.7.1.48
   cytidine + GTP -> CMP + GDP + H+  (cytoplasm)
   Genes: PAPLA_00418

6. dCMP deaminase, EC 3.5.4.12
   dCMP + H+ + H2O <-> ammonium + dUMP  (cytoplasm)
   Genes: PAPLA_03692

7. thymidylate synthase, EC 2.1.1.45
   5,10-methylenetetrahydrofolate + dUMP -> dihydrofolic acid + dTMP  (cytoplasm)
   Genes: PAPLA_01200

8. dTMP kinase, EC 2.7.4.9
   ATP + dTMP -> ADP + dTDP  (cytoplasm)
   Genes: PAPLA_04551

9. dTTP:cytidine 5'-phosphotransferase, EC 2.7.1.48
   cytidine + dTTP <-> CMP + dTDP + H+  (cytoplasm)
   Genes: PAPLA_00418 or PAPLA_04844

10. dTTP:uridine 5'-phosphotransferase, EC 2.7.1.48
   dTTP + uridine <-> dTDP + H+ + UMP  (cytoplasm)
   Genes: PAPLA_00418 or PAPLA_04844

11. dTDP phosphohydrolase, EC 3.6.1.5
   dTDP + H2O -> dTMP + H+ + phosphate  (cytoplasm)
   Genes: PAPLA_05894

12. nucleoside diphosphate kinase, EC 2.7.4.6
   ATP + dTDP -> ADP + dTTP  (cytoplasm)
   Genes: PAPLA_01099 or PAPLA_04870

13. dTTP nucleotidohydrolase, EC 3.6.1.5
   dTTP + H2O -> dTDP + H+ + phosphate  (cytoplasm)
   Genes: PAPLA_05894

14. UMP kinase, EC 2.7.4.14
   ATP + UMP -> ADP + UDP  (cytoplasm)
   Genes: PAPLA_05891

15. UTP:uridine 5'-phosphotransferase, EC 2.7.1.48
   uridine + UTP <-> H+ + UDP + UMP  (cytoplasm)
   Genes: PAPLA_00418 or PAPLA_04844

16. ITP:uridine 5'-phosphotransferase, EC 2.7.1.48
   ITP + uridine <-> H+ + IDP + UMP  (cytoplasm)
   Genes: PAPLA_00418 or PAPLA_04844

17. nucleoside diphosphatase, EC 3.6.1.5
   H2O + IDP -> H+ + IMP + phosphate  (cytoplasm)
   Genes: PAPLA_05894

18. ITP:cytidine 5'-phosphotransferase, EC 2.7.1.48
   cytidine + ITP <-> CMP + H+ + IDP  (cytoplasm)
   Genes: PAPLA_00418 or PAPLA_04844

19. nucleoside diphosphate kinase, EC 2.7.4.6
   ATP + IDP -> ADP + ITP  (cytoplasm)
   Genes: PAPLA_01099 or PAPLA_04870

20. nucleoside triphosphatase, EC 3.6.1.5
   H2O + ITP -> H+ + IDP + phosphate  (cytoplasm)
   Genes: PAPLA_05894

21. dATP:uridine 5'-phosphotransferase, EC 2.7.1.48
   dATP + uridine <-> dADP + H+ + UMP  (cytoplasm)
   Genes: PAPLA_00418 or PAPLA_04844

22. dATP:cytidine 5'-phosphotransferase, EC 2.7.1.48
   cytidine + dATP <-> CMP + dADP + H+  (cytoplasm)
   Genes: PAPLA_00418 or PAPLA_04844

23. nucleoside diphosphate kinase, EC 2.7.4.6
   ATP + dADP -> ADP + dATP  (cytoplasm)
   Genes: PAPLA_01099 or PAPLA_04870

24. dGTP:uridine 5'-phosphotransferase, EC 2.7.1.48
   dGTP + uridine <-> dGDP + H+ + UMP  (cytoplasm)
   Genes: PAPLA_00418 or PAPLA_04844

25. dGTP:cytidine 5'-phosphotransferase, EC 2.7.1.48
   cytidine + dGTP <-> CMP + dGDP + H+  (cytoplasm)
   Genes: PAPLA_00418 or PAPLA_04844

26. nucleoside diphosphate kinase, EC 2.7.4.6
   ATP + dGDP -> ADP + dGTP  (cytoplasm)
   Genes: PAPLA_01099 or PAPLA_04870

27. dCTP:uridine 5'-phosphotransferase, EC 2.7.1.48
   dCTP + uridine <-> dCDP + H+ + UMP  (cytoplasm)
   Genes: PAPLA_00418 or PAPLA_04844

28. dCTP:cytidine 5'-phosphotransferase, EC 2.7.1.48
   cytidine + dCTP <-> CMP + dCDP + H+  (cytoplasm)
   Genes: PAPLA_00418 or PAPLA_04844

29. nucleoside diphosphate kinase, EC 2.7.4.6
   ATP + dCDP -> ADP + dCTP  (cytoplasm)
   Genes: PAPLA_01099 or PAPLA_04870

30. dCTP deaminase, EC 3.5.4.12
   dCTP + H+ + H2O -> ammonium + dUTP  (cytoplasm)
   Genes: PAPLA_03692

31. dUTP diphosphatase, EC 3.6.1.23
   dUTP + H2O -> diphosphate + dUMP + H+  (cytoplasm)
   Genes: PAPLA_04480

32. uridylate kinase (dUMP), EC 2.7.4.14
   ATP + dUMP -> ADP + dUDP  (cytoplasm)
   Genes: PAPLA_05891

33. dUTP:uridine 5'-phosphotransferase, EC 2.7.1.48
   dUTP + uridine <-> dUDP + H+ + UMP  (cytoplasm)
   Genes: PAPLA_00418 or PAPLA_04844

34. dUTP:cytidine 5'-phosphotransferase, EC 2.7.1.48
   cytidine + dUTP <-> CMP + dUDP + H+  (cytoplasm)
   Genes: PAPLA_00418 or PAPLA_04844

35. nucleoside diphosphate kinase, EC 2.7.4.6
   ATP + dUDP <-> ADP + dUTP  (cytoplasm)
   Genes: PAPLA_01099 or PAPLA_04870

36. dihydoorotic acid dehydrogenase, EC 1.3.98.1
   (S)-dihydroorotate + fumarate -> orotate + succinate  (cytoplasm)
   Genes: PAPLA_00212

37. orotate phosphoribosyltransferase, EC 2.4.2.10
   diphosphate + orotidine 5'-(dihydrogen phosphate) <-> orotate + PRPP  (cytoplasm)
   Genes: PAPLA_06329

38. uracil phosphoribosyltransferase, EC 2.4.2.9
   PRPP + uracil -> diphosphate + UMP  (cytoplasm)
   Genes: PAPLA_00418 or PAPLA_04844

39. L-allo-threonine dehydrogenase, EC 1.1.1.381
   L-allothreonine + NADP(+) <-> H+ + L-2-amino-3-oxobutanoate + NADPH  (cytoplasm)
   Genes: PAPLA_03698

40. L-serine dehydrogenase, EC 1.1.1.381
   L-serine + NADP(+) -> H+ + L-alpha-formylglycine + NADPH  (cytoplasm)
   Genes: PAPLA_03698

41. nucleoside diphosphatase, EC 3.6.1.5
   ADP + H2O -> AMP + H+ + phosphate  (cytoplasm)
   Genes: PAPLA_05894

42. nucleoside diphosphatase, EC 3.6.1.5
   GDP + H2O -> GMP + H+ + phosphate  (cytoplasm)
   Genes: PAPLA_05894

43. nucleoside diphosphatase, EC 3.6.1.5
   H2O + UDP -> H+ + phosphate + UMP  (cytoplasm)
   Genes: PAPLA_05894

44. nucleoside triphosphatase, EC 3.6.1.5
   GTP + H2O -> GDP + H+ + phosphate  (cytoplasm)
   Genes: PAPLA_00471 or PAPLA_00483 or PAPLA_00760 or PAPLA_03664 or PAPLA_05894

45. orotidine-5'-phosphate decarboxylase, EC 4.1.1.23
   H+ + orotidine 5'-(dihydrogen phosphate) -> CO2 + UMP  (cytoplasm)
   Genes: PAPLA_04751

46. ribonucleotide reductase, EC 1.17.4.1
   ADP + TRX1 -> dADP + H2O + TRX1 disulphide  (cytoplasm)
   Genes: PAPLA_00211 or PAPLA_01944 or PAPLA_02335

47. ribonucleotide reductase, EC 1.17.4.1
   ADP + TRX1 -> dADP + H2O + TRX1 disulphide  (nucleus)
   Genes: PAPLA_00211 or PAPLA_01944 or PAPLA_02335

48. ribonucleotide reductase, EC 1.17.4.1
   CDP + TRX1 -> dCDP + H2O + TRX1 disulphide  (nucleus)
   Genes: PAPLA_00211 or PAPLA_01944 or PAPLA_02335

49. ribonucleotide reductase, EC 1.17.4.1
   GDP + TRX1 -> dGDP + H2O + TRX1 disulphide  (cytoplasm)
   Genes: PAPLA_00211 or PAPLA_01944 or PAPLA_02335

50. ribonucleotide reductase, EC 1.17.4.1
   GDP + TRX1 -> dGDP + H2O + TRX1 disulphide  (nucleus)
   Genes: PAPLA_00211 or PAPLA_01944 or PAPLA_02335

51. UMP kinase, EC 2.7.4.14
   ATP + UMP -> ADP + UDP  (nucleus)
   Genes: PAPLA_05891

52. uridine kinase (ATP:uridine), EC 2.7.1.48
   ATP + uridine -> ADP + H+ + UMP  (cytoplasm)
   Genes: PAPLA_00418

53. uridine kinase (GTP:uridine), EC 2.7.1.48
   GTP + uridine -> GDP + H+ + UMP  (cytoplasm)
   Genes: PAPLA_00418

54. uridylate kinase (dUMP), EC 2.7.4.14
   ATP + dUMP -> ADP + dUDP  (nucleus)
   Genes: PAPLA_05891

55. ribonucleotide reductase, EC 1.17.4.1
   UDP + TRX1 -> TRX1-disulphide + dUDP + H2O  (cytoplasm)
   Genes: PAPLA_00211

56. ribonucleotide reductase, EC 1.17.4.1
   UDP [nucleus] + TRX1 [nucleus] -> TRX1-disulphide [nucleus] + dUDP [nucleus] + H2O [cytoplasm]
   Genes: PAPLA_00211

57. ATP:cytidine 5'-phosphotransferase, EC 2.7.1.48
   ATP + cytidine <-> ADP + CMP + H+  (cytoplasm)
   Genes: PAPLA_00418 or PAPLA_04844

58. nucleoside diphosphate kinase, EC 2.7.4.6
   ATP + GDP -> ADP + GTP  (cytoplasm)
   Genes: PAPLA_01099 or PAPLA_04870

59. nucleoside diphosphate kinase, EC 2.7.4.6
   ATP + dIDP <-> ADP + dITP  (cytoplasm)
   Genes: PAPLA_01099 or PAPLA_04870

60. nucleoside-diphosphate kinase (ATP:UDP), EC 2.7.4.6
   ATP + UDP -> ADP + UTP  (cytoplasm)
   Genes: PAPLA_01099 or PAPLA_04870

61. CTP synthase (glutamine), EC 6.3.4.2
   ATP + H2O + L-glutamine + UTP -> ADP + CTP + 2 H+ + L-glutamate + phosphate  (cytoplasm)
   Genes: PAPLA_00901

62. nucleoside triphosphatase, EC 3.6.1.5
   CTP + H2O -> CDP + H+ + phosphate  (cytoplasm)
   Genes: PAPLA_05894

63. nucleoside diphosphatase, EC 3.6.1.5
   CDP + H2O -> CMP + H+ + phosphate  (cytoplasm)
   Genes: PAPLA_05894

64. ribonucleotide reductase, EC 1.17.4.1
   CDP + TRX1 -> dCDP + H2O + TRX1 disulphide  (cytoplasm)
   Genes: PAPLA_00211 or PAPLA_01944 or PAPLA_02335

65. nucleoside diphosphate kinase, EC 2.7.4.6
   ATP + CDP -> ADP + CTP  (cytoplasm)
   Genes: PAPLA_01099 or PAPLA_04870

66. CTP synthase (NH3), EC 6.3.4.2
   ammonium + ATP + UTP -> ADP + CTP + 2 H+ + phosphate  (cytoplasm)
   Genes: PAPLA_00901

67. nucleoside triphosphatase, EC 3.6.1.5
   H2O + UTP -> H+ + phosphate + UDP  (cytoplasm)
   Genes: PAPLA_05894

68. UTP:cytidine 5'-phosphotransferase, EC 2.7.1.48
   cytidine + UTP <-> CMP + H+ + UDP  (cytoplasm)
   Genes: PAPLA_00418 or PAPLA_04844

69. Uridine triphosphate pyrophosphohydrolase, EC 3.6.1.19
   H2O + UTP -> diphosphate + H+ + UMP  (cytoplasm)
   Genes: PAPLA_04480

Genes: PAPLA_00102, PAPLA_02561, PAPLA_03057, PAPLA_05894, PAPLA_00901, PAPLA_00418, PAPLA_03692, PAPLA_05296, PAPLA_04551, PAPLA_04480, PAPLA_00212, PAPLA_03698, PAPLA_00471, PAPLA_00483, PAPLA_00760, PAPLA_03664, PAPLA_06329, PAPLA_04751, PAPLA_00211, PAPLA_01944, PAPLA_02335, PAPLA_01200, PAPLA_05891, PAPLA_04844, PAPLA_01099, PAPLA_04870